A pathway in Rattus norvegicus.

How the pathway is wired:
- [DRUGS METABOLISM UV RADIATION RESPIRATORY BURST INFLAMATORY CYTOKINES HEAVY METALS] is required for ROS
- ROS -> (Pik3r2, Pik3r1, Pik3c2b, Pik3r6, Pik3c2a, Pik3c3, Atm, Pik3c2g, Pik3r5, Pik3cg, Pik3ca, Pik3r4, Pik3cd, Pik3r3, Pik3cb)
- ROS -> (Kras, Nras, Mras, Rras, Hras, Rras2)
- ROS -> Map3k7
- ROS -> (Prkcg, Prkcz, Prkd1, Prkcb, Prkca, Prkcq, Prkci, Prkd3, Prkcd, Prkce, Prkch)
- ROS -> Map3k5
- ROS -> Map3k1
- ROS -| Keap1
- (Pik3r2, Pik3r1, Pik3c2b, Pik3r6, Pik3c2a, Pik3c3, Atm, Pik3c2g, Pik3r5, Pik3cg, Pik3ca, Pik3r4, Pik3cd, Pik3r3, Pik3cb) => Akt1
- Akt1 -| Brca1:Bard1 complex
- Akt1 -| Gsk3b
- Gsk3b -> Fyn [nucleus]
- Fyn [nucleus] -| (***, Nfe2l2)
- (***, Nfe2l2) drives transcription or translation of (Txn1, Slc7a11, Ftl (Ftl1), Gpx2, Aox1, Abcc3, Abcc4, Gstm1, Akr7a3, Gstp1)
- (***, Nfe2l2) drives transcription or translation of (Psmc6, Psmc2, Bach1, Sod2, Psmc3, Fmo1, Psmc5, Mgst3, Ubb, Herpud1, Nqo2, Psmc4, Gstk1, Psmc1)
- (***, Nfe2l2) -> Rbx1:Ub2:Cul3 complex (dashed line)
- (***, Nfe2l2) drives transcription or translation of (Slc1a4, Cdc34, Mgst2, Sod1, Gstm3, Hsp90ab1, Gstm2, Scarb1, Keap1, Gsto1, Dnajb9, Slc2a1, Atf4, Gstm4, Mgst1, Sod3, Gsto2, Slc35b1, Ldhb, Prdx1, Gsta1, Gstm5, Dnajc5, Gsta3 (Gsta1), Cacng6, Gstt1, Hmox1, Dhcr7, Yy1, Vcp, Sqstm1, Akr7a2, Cbr1, Me1, Dnajb4, Usp14, Slc35a2, Ube2k, Akr1a1, Pgd, Gstt2, Gsta2)
- (***, Nfe2l2) drives transcription or translation of (Ugdh, Aldoa, Gsr, Gclm, Fth1, Gsta4, Taldo1, Gclc, Aldh3a1, Abcc1, Akr1b10, G6pd, Txnrd1, Gss, Nqo1, Ephx1)
- Rbx1:Ub2:Cul3 complex -> [NFE2L2 DEGRADATION BY UBIQUITIN PROTEASOME] [vesicle]
- (Kras, Nras, Mras, Rras, Hras, Rras2) -> Map2k5
- (Kras, Nras, Mras, Rras, Hras, Rras2) -> Raf1
- Map2k5 -> Mapk7
- Mapk7 -> Actg1:Keap1:Acta1:Actb:Nfe2l2:Actc1:Actg2:Acta2 complex
- Actg1:Keap1:Acta1:Actb:Nfe2l2:Actc1:Actg2:Acta2 complex -> Keap1:Actc1:Acta2:Actb:Acta1:Actg1:Actg2 complex
- Actg1:Keap1:Acta1:Actb:Nfe2l2:Actc1:Actg2:Acta2 complex -> Rbx1:Ub2:Cul3 complex (dashed line)
- Keap1:Actc1:Acta2:Actb:Acta1:Actg1:Actg2 complex -> Nfe2l2
- Raf1 -> Map2k5
- Raf1 -> Map2k2:Map2k1 complex
- Map2k2:Map2k1 complex -> Mapk3:Mapk1 complex
- Mapk3:Mapk1 complex -> Actg1:Keap1:Acta1:Actb:Nfe2l2:Actc1:Actg2:Acta2 complex
- Map3k7 -> Map2k6:Map2k3 complex
- Map2k6:Map2k3 complex -> Mapk14
- Map2k6:Map2k3 complex is linked to Mapk7
- Mapk14 -> Actg1:Keap1:Acta1:Actb:Nfe2l2:Actc1:Actg2:Acta2 complex
- (Prkcg, Prkcz, Prkd1, Prkcb, Prkca, Prkcq, Prkci, Prkd3, Prkcd, Prkce, Prkch) -> Actg1:Keap1:Acta1:Actb:Nfe2l2:Actc1:Actg2:Acta2 complex
- Map3k5 -> Map2k6:Map2k3 complex
- Map3k5 -> Map2k7
- Map2k7 -> Mapk8:Mapk9 complex
- Map2k7 -> Mapk7
- Mapk8:Mapk9 complex -> Actg1:Keap1:Acta1:Actb:Nfe2l2:Actc1:Actg2:Acta2 complex
- Map3k1 -> Map2k6:Map2k3 complex
- Map3k1 -> Map2k7
- Map3k1 -> Map2k5
- Mdm2 -| Nfe2l2
- Nfe2l2 -> Nfe2l2
- Sqstm1 -| Keap1
- Glutathione -| Keap1
- Nfe2l2 -> Ran:Xpo1 complex (dashed line)
- Ran:Xpo1 complex -> Nfe2l2 [nucleus] (dashed line)
- p21 (Cdkn1a) => Actg1:Keap1:Acta1:Actb:Nfe2l2:Actc1:Actg2:Acta2 complex
- Trigonelline -| Ran:Xpo1 complex
- Eif2ak3 => Actg1:Keap1:Acta1:Actb:Nfe2l2:Actc1:Actg2:Acta2 complex
- (Fos, Bach1, Tp53, Fosl1) -| (***, Nfe2l2)

Also drawn, without a connecting line: *** (Mafg, Pmf1, Cebpa, Mafk, Ep300, Atf4, Fos, Smarca4, Jun, Crebbp, Maff)

Members (160): Ugdh, Prkcg, Actg1, Cdkn1a, Aldoa, Psmc6, Keap1, Slc1a4, Cdc34, Gsk3b, Acta1, Txn1, Mafg, Mgst2, Kras, Actb, Map3k7, Nras, Map3k5, Sod1, Mdm2, Gstm3, Slc7a11, Prkcz, Psmc2, Hsp90ab1, Pik3r2, Gstm2, Gsr, Bach1, Gclm, Scarb1, Mapk3, Sod2, Mapk8, Gsto1, Prkd1, Map2k7, Pik3r1, Pik3c2b, Akt1, Fos, Pmf1, Pik3r6, Pik3c2a, Map2k6, Dnajb9, Brca1, Psmc3, Fmo1, Slc2a1, Atf4, Prkcb, Nfe2l2, Pik3c3, Mapk9, Psmc5, Prkca, Ftl1, Fth1, Mapk7, Sqstm1, Mgst3, Eif2ak3, Map2k2, Cebpa, Gstm4, Rbx1, Mras, Mgst1, Sod3, Gsta4, Gsto2, Prkcq, Slc35b1, Mafk, Gpx2, Map2k1, Prkci, Ep300, Taldo1, Ran, Gclc, Ldhb, Rras, Prdx1, Gsta1, Ubb, Gstm5, Mapk1, Herpud1, Aox1, Dnajc5, Atm, Smarca4, Pik3c2g, Aldh3a1, Jun, Pik3r5, Cacng6, Prkd3, Gstt1, Hras, Crebbp, Hmox1, Dhcr7, Nqo2, Yy1, Prkcd, Pik3cg, Mapk14, Abcc3, Abcc4, Maff, Vcp, Gstm1, Map2k3, Rras2, Pik3ca, Akr7a2, Psmc4, Tp53, Akr7a3, Abcc1, Map3k1, Pik3r4, Akr1b10, Cbr1, Me1, G6pd, Map2k5, Txnrd1, Prkce, Xpo1, Actc1, Actg2, Dnajb4, Gstp1, Gss, Usp14, Slc35a2, Fyn, Pik3cd, Ube2k, Prkch, Pik3r3, Gstk1, Psmc1, Akr1a1, Nqo1, Pgd, Gstt2, Ephx1, Raf1, Acta2, Cul3, Fosl1, Bard1, Gsta2, Pik3cb

Compounds: Trigonelline, Glutathione, ROS

This is the pathway: Nuclear factor, erythroid-derived 2, like 2 signaling pathway
Organism: Rattus norvegicus. WikiPathways WP2376.
Classified as: nuclear factor, erythroid 2 like 2 signaling pathway

The transcription factor Nfe2l2 (alias: Nrf2), which acts as an antioxidant, is tightly regulated in the cytosol through proteasomal degradation by Keap1. When appropriate stimuli, such as oxidative stress, cause changes in Keap1, Nfe2l2 is translocated to the nucleus where it binds to antioxidant response elements and activates gene expression. Nfe2l2 plays a critical role in regulating redox homeostasis, differentiation, and maturation by modulating the expression of cytoprotective genes like Hmox1, Nqo1, and glutathione. Nfe2l2 is involved in various cellular functions, including differentiation, proliferation, and inflammation, by promoting antioxidative gene expression, suppressing the production of reactive oxygen species and proinflammatory cytokines, and inhibiting Nfkb signaling. Aberrant function or expression of Nfe2l2 is linked to pathological conditions such as inflammation, autoimmunity, cancer, and neurodegeneration.

Linked pathways: NFE2L2 DEGRADATION BY UBIQUITIN PROTEASOME; DRUGS METABOLISM UV RADIATION RESPIRATORY BURST INFLAMATORY CYTOKINES HEAVY METALS
Diagram labels: EXTRACELLULAR SPACE; CYTOPLASM; PI3K; PKC; MKK3/6; JNK1/2; MEK1/2; ERK1/2; NUCLEUS